Automatic matches of the figure's words to Homo sapiens gene names (unchecked): FAS, IFNR, TLR4, TRADD, FADD, RIPK1, TRAF2, TRAF5, CYLD, RIPK3, MLKL, BATF3, SAP130, CXCL1, CXCL5

Caption: Mechanisms of necroptosis and its relation to tumor immunity. (A) The regulatory mechanism of necroptosis involves three stages: complex I formation, complex II assembly, and necrotic vesicle formation. After TNF‐α binds to TNFR1, RIPK1, TRADD, cIAP1/2, and TRAF2/5 are recruited to the cell membrane to form complex I; cIAP1/2 mediated RIPK1 ubiquitination not only prevents the assembly of apoptotic complexes but also promotes the activation of the NF‐κB pathway, achieving cell survival. In the presence of A20 and CYLD, TRADD, RIPK1, FADD, and pro‐caspase‐8 form complex IIa. Blocked caspase‐8 activity leads to RIPK1 assembly with RIPK3 and FADD to form complex IIb. Subsequently, RIPK3 phosphorylates MLKL, promoting the oligomerization of MLKL and its transfer to the plasma membrane, which triggers membrane rupture and necrotic apoptosis of cells. In addition, Fas, TRAIL‐R, IFNR and TLR4 respectively recognize FasL, TRAIL, IFN and LPS, all of which can bypass complex I and directly trigger the formation of complex IIa/IIb, initiating necroptosis. (B) Necroptosis plays a dual role in tumor immunity. Tumor suppression mechanism. Necroptotic tumor cells release DAMPs, promoting the maturation of DCs and CD8+ T cells. Mature DCs efficiently present tumor antigens to CD8⁺ T cells, driving the activation and proliferation of CTLs. Activated CTLs secrete IFN‐γ, further amplifying the anti‐tumor immune response and enhancing tumor cell clearance, ultimately inhibiting tumor growth. Exogenous RIPK3 activation enhances BATF3⁺ cDC1 and CD8⁺ T cell‐dependent anti‐tumor immunity by strengthening antigen presentation and immune stimulation. Tumor‐promoting mechanism. DAMPs released by ruptured tumor cells activate macrophages and DCs. Necrotic apoptosis upregulates SAP130, CXCL1 and CXCL5. In PDAC, the release of SAP130, CXCL1 and CXCL5 promotes the expansion of MDSCs and the M2 polarization of macrophages, restricting the infiltration of immune cells while increasing MDSCs and TAMs, thus forming an immunosuppressive microenvironment. Abbreviations: cIAP1/2: cellular inhibitor of apoptosis protein 1/2; cDC1: conventional type 1 dendritic cell; CTL: cytotoxic T lymphocyte; CYLD: cylindromatosis; CXCL1: C‐X‐C motif chemokine ligand 1; DAMP: damage‐associated molecular pattern; DC: dendritic cell; FADD: fas‐associated death domain protein; Fas, factor associated suicide; FasL, fas ligand; GBM: glioblastoma; HMGB1: high mobility group box 1; IFN, interferon; IFNR: interferon‐ receptor; LPS: lipopolysaccharide; MDSC: myeloid‐derived suppressor cell; MLKL: mixed‐lineage kinase domain‐like protein; NF‐κB: nuclear factor kappa B; PDAC: pancreatic ductal adenocarcinoma; RIPK1: receptor‐interacting protein kinase 1; SAP130: spliceosome‐associated protein 130 kDa; TAM: tumor‐associated macrophage; TLR4: toll‐like receptor 4; TNF‐α: tumor necrosis factor‐alpha; TNFR1: TNF receptor 1; TRAIL: TNF‐related apoptosis‐inducing ligand; TRAIL‐R: TNF‐related apoptosis‐inducing ligand receptor; TRADD: TNF receptor‐associated death domain; TRAF2/5: TNF receptor‐associated factor 2/5
Paper: Mechanism and role of regulated cell death in tumor immunity and immunotherapy. Jingwen Hu, et al. Cancer Commun (Lond). 2025 Nov;45(11). PMC12629870, F3
Pathway figure: Necroptosis and its relation to tumor immunity
